Pathway: gluconeogenesis
Organism: Rhizobium etli (strain ATCC 51251 / DSM 11541 / JCM 21823 / NBRC 15573 / CFN 42)

Class: Carbohydrate biosynthesis

Member: Phosphoenolpyruvate carboxykinase (ATP), gene pckA (RHE_CH00037), UniProt Q2KE66, EC 4.1.1.49
  oxaloacetate + ATP = phosphoenolpyruvate + ADP + CO2 [RHEA:18617]
  Cofactors: Mn(2+)
  Location: Cytoplasm
  Evidence for the pathway: by sequence model
Member: Glucose-6-phosphate isomerase, gene pgi (RHE_CH00477), UniProt Q2KCY8, EC 5.3.1.9
  alpha-D-glucose 6-phosphate = beta-D-fructose 6-phosphate [RHEA:11816]
  Location: Cytoplasm
  Evidence for the pathway: by sequence model
Member: Triosephosphate isomerase, gene tpiA (RHE_CH02186), UniProt Q2K869, EC 5.3.1.1
  D-glyceraldehyde 3-phosphate = dihydroxyacetone phosphate [RHEA:18585]
  Location: Cytoplasm
  Evidence for the pathway: by sequence model
Member: Triosephosphate isomerase, gene tpiA, UniProt P96985, EC 5.3.1.1
  D-glyceraldehyde 3-phosphate = dihydroxyacetone phosphate [RHEA:18585]
  Location: Cytoplasm
  Function: Involved in the gluconeogenesis. Catalyzes stereospecifically the conversion of dihydroxyacetone phosphate (DHAP) to D-glyceraldehyde-3-phosphate (G3P).
  Evidence for the pathway: by sequence model
